Automatic matches of the figure's words to Homo sapiens gene names (unchecked): ZDHHC13, RAB27A, EGFR, HDAC3, TG, TF

Caption: Novel acylations participate in head and neck cancer metastasis. In OSCC, Khib upregulation in multiple proteins are correlated with the actin cytoskeleton regulatory pathway, and thereby increasing the aggregation and stability of actin; EGFR palmitoylation promotes the proliferation, migration, and invasion of OSCC cells. In HNSCC, most Kcr regulators, such as DPF2, KAT2B, and HDAC2–3 are significantly dysregulated, which are closely correlated with the progression of HNSCC. In TC, Ksuc regulates the synthesis of T3 and T4, and improves the TG affinity for membrane receptors; SDH participates in the modulation of Ksuc, thus promoting TC metastasis as a result. (Created with BioRender.com.)
Paper: A glimpse into novel acylations and their emerging role in regulating cancer metastasis. Huifang Shi, et al. Cell Mol Life Sci. 2024 Dec;81(1). PMC10844364, F2
Pathway figure: Novel acylations participate in head and neck cancer metastasis
